Ortholog: abietadiene/neoabietadiene/copalyl diphosphate synthase
KEGG ortholog K12927
Symbol: AG22
EC: 4.2.3.18, 4.2.3.132, 5.5.1.12

[Reactions catalysed]
Geranylgeranyl diphosphate <=> Copalyl diphosphate (R06298)
Copalyl diphosphate <=> (-)-Abietadiene + Diphosphate (R06301)
Copalyl diphosphate <=> Neoabietadiene + Diphosphate (R06303)

[Pathways]
Diterpenoid biosynthesis (map00904)
Metabolic pathways (map01100)
Biosynthesis of secondary metabolites (map01110)

[Functional classification]
Enzymes > 4. Lyases > 4.2  Carbon-oxygen lyases > 4.2.3  Acting on phosphates > 4.2.3.18  abieta-7,13-diene synthase
Enzymes > 4. Lyases > 4.2  Carbon-oxygen lyases > 4.2.3  Acting on phosphates > 4.2.3.132  neoabietadiene synthase
Enzymes > 5. Isomerases > 5.5  Intramolecular lyases > 5.5.1  Intramolecular lyases (only sub-subclass identified to date) > 5.5.1.12  copalyl diphosphate synthase

[Cross-references]
GO: 0050554 0050559

[References]
Peters RJ1 et al. Bifunctional abietadiene synthase: free diffusive transfer of the (+)-copalyl diphosphate intermediate between two distinct active sites. J Am Chem Soc 123:8974-8 (2001) doi:10.1021/ja010670k
